Fgb (MGI:MGI:99501)
GO-CAM causal activity model. Organism: Mus musculus.

Other statements:
- Fgb (located in cell cortex (part of bone marrow; part of megakaryocyte)) [PMID 15914557]